Organism: Salmonella paratyphi A (strain AKU_12601)

Sub-pathway: dTMP from thymine
Step 1 of 2: Thymidine phosphorylase, gene deoA (SSPA4067), UniProt B5BAJ8, EC 2.4.2.4
  thymidine + phosphate = 2-deoxy-alpha-D-ribose 1-phosphate + thymine [RHEA:16037]
  Evidence for the pathway: by sequence model

Pathway: dTMP biosynthesis via salvage pathway (pyrimidine metabolism) in Salmonella paratyphi A (strain AKU_12601).
